Pathway figure: Signaling pathways regulated by ROS in C
Paper: ROS in Aging Caenorhabditis elegans: Damage or Signaling?. Patricia Back, et al. Oxid Med Cell Longev. 2012;2012:608478. PMC3431105, F1
Text mining of the figure suggests these Caenorhabditis elegans genes: daf-16, skn-1, daf-2, mpk-1, sir-2.1, hif-1

Caption: Schematic representation of signaling pathways regulated by ROS in C. elegans. PPP: pentose phosphate pathway; CAC: citric acid cycle; GAPDH: glyceraldehyde 3-phosphate dehydrogenase; Sp: spermatheca.
